insecticidal crystal protein, Bacillus Thuringiensis
Danio rerio, Comparative Toxicogenomics Database, MeSH C030956

Insecticidal crystal protein, Bacillus Thuringiensis results in decreased expression of mRNA:
- cat, sod2 (PMID 29653490)
